Reaction: Keratan sulfate II (core 4-linked), degradation product 2 (MNXM12005) + 2 H2O (WATER) = 2 D-Galactose (MNXM1364488) + Keratan sulfate II (core 4-linked), degradation product 3 (MNXM8810)
Not balanced or not checked.

The same reaction in each source database:
- BiGG: 2 D-Galactose + Keratan sulfate II (core 4-linked), degradation product 3 = 2 H2O H2O + Keratan sulfate II (core 4-linked), degradation product 2

Names: Beta-galactosidase, lysosomal

Source identifiers: BiGG GALASE20ly
MetaNetX MNXR99945
